Tetrahydrofolate interconversion in Rhizobium etli (strain CIAT 652)

Class: One-carbon metabolism

Member: Formate--tetrahydrofolate ligase, gene fhs (RHECIAT_CH0003236), UniProt B3PV59, EC 6.3.4.3
  (6S)-5,6,7,8-tetrahydrofolate + formate + ATP = (6R)-10-formyltetrahydrofolate + ADP + phosphate [RHEA:20221]
  Evidence for the pathway: by sequence model
